Complex: SAGA complex
Organism: Saccharomyces cerevisiae S288C
Complex Portal accession: CPX-656
Also called: Spt-Ada-Gcn5 acetyltransferase complex; ADA2-ADA3-CHD1-GCN5-ADA1-SGF11-SGF29-SGF73-ADA5-SPT3-SPT7-SPT8-SUS1-TAF10-TAF12-TAF5-TAF6-TAF9-TRA1-UBP8 complex; Something about silencing complex

A transcriptional co-activator complex with histone acetyltransferase activity. Recruited to gene loci by the interaction of TRA1 with specific transcriptional activators, and the bromodomain of GCN5 binds acetylated H3 and H4 N-terminal tails which potentiates cooperative nucleosome acetylation of histone H3 catalysed by the acetylation module. This opens up the chromatin landscape for binding of additional transcription factors and the pre-initiation complex. The DUB module facilitates elongation through deubiquitination of H2B which allows for the recruitment of the CTK1 kinase (Q03957) and subsequent Ser-2 phosophorylation of the Pol II C-terminal domain.

Properties: Organized into several functional submodules: a histone acetyltransferase (HAT) module consisting of GCN5, ADA2, NGG1/ADA3 and SGF29, a histone deubiquitinase (DUB) module consisting of UBP8, SGF11, SGF73 and SUS1, a core architecture module consisting of HFI1, SPT7, SPT20, TAF5, TAF6, TAF9, TAF10 and TAF12, a TBP-interaction module consisting of SPT3 and SPT8, substrate recognition subunit CHD1 and transcription factor-binding subunit TRA1. Closely related to SAGA-like SLIK complex (CPX-675) but contains additional subunits SPT8, SGF11, SGF73 and SUS1 and lacks RTG2 (P32608). MW = 1.8 MDa.

Gene Ontology: histone binding (GO:0042393); regulation of transcription from RNA polymerase II promoter (GO:0006357); SAGA complex (GO:0000124); histone acetyltransferase activity (GO:0004402); thiol-dependent ubiquitinyl hydrolase activity (GO:0004843); nucleosomal DNA binding (GO:0031492)

Components:
1. SPT3 (SAGA complex subunit SPT3, UniProt P06844)
2. SGF29 (SAGA complex subunit SGF29, UniProt P25554)
3. NGG1 (SAGA complex subunit NGG1, UniProt P32494)
4. CHD1 (ATP-dependent chromatin remodeler CHD1, UniProt P32657)
5. SPT7 (SAGA complex subunit SPT7, UniProt P35177)
6. TAF5 (SAGA complex/transcription factor TFIID complex subunit TAF5, UniProt P38129)
7. TRA1 (SAGA complex/NuA4 acetyltransferase complex subunit TRA1, UniProt P38811)
8. SPT8 (SAGA complex subunit SPT8, UniProt P38915)
9. UBP8 (Ubiquitin carboxyl-terminal hydrolase 8, UniProt P50102)
10. SPT20 (SAGA complex subunit SPT20, UniProt P50875)
11. TAF6 (SAGA complex/transcription factor TFIID complex subunit TAF6, UniProt P53040)
12. SGF73 (SAGA complex subunit SGF73, UniProt P53165)
13. ADA2 (SAGA complex subunit ADA2, UniProt Q02336)
14. SGF11 (SAGA complex subunit SGF11, UniProt Q03067)
15. GCN5 (Histone acetyltransferase GCN5, UniProt Q03330)
16. TAF12 (SAGA complex/transcription factor TFIID complex subunit TAF12, UniProt Q03761)
17. TAF9 (SAGA complex/transcription factor TFIID complex subunit TAF9, UniProt Q05027)
18. TAF10 (SAGA complex/transcription factor TFIID complex subunit TAF10, UniProt Q12030)
19. HFI1 (SAGA complex subunit HFI1, UniProt Q12060)
20. SUS1 (SAGA complex subunit SUS1, UniProt Q6WNK7)

EC: 2.3.1.48, 3.4.19.12
Rhea reactions: RHEA:45948
PDB structures: 6T9I, 6T9K, 6T9J, 3kjl, 3kik, 3M99, 3MHH, 4FIP, 4fjc, 4wa6
EMDB maps: EMD-10413, EMD-10412, EMD-10414
Evidence: biological system reconstruction evidence based on inference from background scientific knowledge used in manual assertion (ECO:0005547)
References: PMID 31969703, PMID 10422263, PMID 15260971, PMID 12186975, PMID 15647753, PMID 14718168, PMID 15506919, PMID 20434206, PMID 25216679